NRXN2 (neurexin 2)
Signalling relations curated in SPIKE. Organism: Homo sapiens.

- Interacts with: MACF1 (Y2H) [PMID 17145710]; DDX24 (IP) [PMID 16169070]